MNXR204028: reaction in the MetaNetX namespace

Reaction: (3E)-5-oxopent-3-ene-1,2,5-tricarboxylic acid = CO2 + 2-hydroxyhepta-2,4-dienedioic acid
Mass and charge balanced.
Compounds:
- (3E)-5-oxopent-3-ene-1,2,5-tricarboxylic acid (MNXM1370848; chebi:47963), C8H8O7, charge 0, SMILES O=C(O)CC(/C=C/C(=O)C(=O)O)C(=O)O
- CO2 (MNXM13; chebi:16526), CO2, charge 0, SMILES O=C=O
- 2-hydroxyhepta-2,4-dienedioic acid (MNXM727971; chebi:1162), C7H8O5, charge 0, SMILES O=C(O)C/C=C/C=C(\O)C(=O)O

The same reaction in each source database:
- VMH 5C2O3EDDC: h + 5-Carboxy-2-oxohept-3-enedioate => Carbon dioxide + 2-Hydroxyhepta-2-4-dienedioate
